L-methionine biosynthesis via salvage pathway in Synechococcus sp. (strain CC9311)

Class: Amino-acid biosynthesis

Sub-pathway: L-methionine from S-methyl-5-thio-alpha-D-ribose 1-phosphate
Step 5 of 6: Acireductone dioxygenase, gene mtnD (sync_0589), UniProt Q0ICL5, EC 1.13.11.54, 1.13.11.53
  1,2-dihydroxy-5-(methylsulfanyl)pent-1-en-3-one + O2 = 3-(methylsulfanyl)propanoate + CO + formate + 2 H(+) [RHEA:14161]
  1,2-dihydroxy-5-(methylsulfanyl)pent-1-en-3-one + O2 = 4-methylsulfanyl-2-oxobutanoate + formate + 2 H(+) [RHEA:24504]
  Cofactors: Fe(2+), Ni(2+)
  Evidence for the pathway: by sequence model
